Organism: Methylorubrum extorquens (strain PA1) (Methylobacterium extorquens)

Sub-pathway: LL-2,6-diaminopimelate from (S)-tetrahydrodipicolinate (succinylase route)
Step 1 of 3: 2,3,4,5-tetrahydropyridine-2,6-dicarboxylate N-succinyltransferase, gene dapD (Mext_1574), UniProt A9W317, EC 2.3.1.117
  (S)-2,3,4,5-tetrahydrodipicolinate + succinyl-CoA + H2O = (S)-2-succinylamino-6-oxoheptanedioate + CoA [RHEA:17325]
  Location: Cytoplasm
  Evidence for the pathway: by sequence model
Step 3 of 3: Succinyl-diaminopimelate desuccinylase, gene dapE (Mext_1633), UniProt A9W376, EC 3.5.1.18
  N-succinyl-(2S,6S)-2,6-diaminopimelate + H2O = (2S,6S)-2,6-diaminopimelate + succinate [RHEA:22608]
  Cofactors: Zn(2+), Co(2+)
  Evidence for the pathway: by sequence model

Sub-pathway: DL-2,6-diaminopimelate from LL-2,6-diaminopimelate
Step 1 of 1: Diaminopimelate epimerase, gene dapF (Mext_2720), UniProt A9W6A5, EC 5.1.1.7
  (2S,6S)-2,6-diaminopimelate = meso-2,6-diaminopimelate [RHEA:15393]
  Location: Cytoplasm
  Evidence for the pathway: by sequence model

Pathway: L-lysine biosynthesis via DAP pathway (amino-acid biosynthesis) in Methylorubrum extorquens (strain PA1) (Methylobacterium extorquens).
